EC 3.1.4.35: 3',5'-cyclic-GMP phosphodiesterase (BRENDA) (part 10 of 11)
Reaction: guanosine 3',5'-cyclic phosphate + H2O = GMP

Application (continued):
- medicine (increased intrarenal isoform PDE5 level mediates the blunted natriuretic response to atrial natriuretic peptide during pregnancy and may contribute to the physiological volume expansion. Atrial natriuretic peptide causes a fall in mean arterial pressure. Intrarenal sildenafil increases the natriuretic response and the rise in fractional excretion of sodium in pregnant rats to the virgin value.); Rattus norvegicus [Knight 2007]
- medicine (inhibition of PDE5 decreases pulmonary pressure and improves symptoms in patients with pulmonary arterial hypertension); Rattus norvegicus [Schaefer 2009]
- medicine (inhibition of PDE5 with T0156 prevents the reduced production of cyclic GMP and relaxation in tolerant aortas in response to nitroglycerin); Rattus norvegicus [Liu 2008]
- medicine (men using PDE5 inhibitors are approximately 4times more likely to report condom breakage than men not using PDE5 inhibitors); Homo sapiens [Crosby 2009]
- medicine (oral PDE-5 inhibitors are the current first-line treatment for erectile dysfunction); Homo sapiens [Laties 2009]
- medicine (oral PDE-5 inhibitors improve erectile functioning. PDE-5 inhibitors are more effective than placebo in improving sexual intercourse success. The proportion of men with improved erections is significantly greater among those treated with PDE-5 inhibitors than with placebo); Homo sapiens [Tsertsvadze 2009]
- medicine (pathological changes in ureteropelvic junction obstruction can be influenced by PDE5 inhibitors); Oryctolagus cuniculus [Wang 2009]
- medicine (peripheral administration of the cGMP-PDE inhibitor zaprinast dramatically alters the inflammatory response of astrocytes and microglia/macrophages to focal brain injury, decreases oxidative stress and neurodegeneration, and increases angiogenesis and vascular endothelial growth factor expression); Rattus norvegicus [Pifarre 2010]
- medicine (pharmacological inhibition of PDE5 by vardenafil significantly enhances the endothelium-dependent vasorelaxation in aortic rings rats exposed to peroxynitrite. Acute PDE5-inhibition is advantageous in the treatment of endothelial dysfunction induced by disturbed nitric oxide-cGMP pathway due to nitro-oxidative stress); Rattus norvegicus [Korkmaz 2009]
- medicine (phosphodiesterase 5 inhibition is a therapeutic strategy for erectile dysfunction); Homo sapiens [Burnett 2005]
- medicine (phosphodiesterase type 5 inhibitors are considered first-line therapies for men with erectile dysfunction); Homo sapiens [Murthy 2008b]
- medicine (phosphodiesterase-5 inhibitors promote nitric oxide activity and enhance vasodilation. Infusion of PDE5 inhibitor sildenafil alone reduceds systemic and pulmonary artery blood pressure, while maintaining cardiac output and oxygen delivery. Combined hemoglobin-based oxygen carriers and sildenafil infusion results in stable systemic blood pressure, cardiac output, and oxygen delivery); Rattus norvegicus [Gotshall 2009]
- medicine (potential role for the PDE5 inhibitor sildenafil as an adjunct for the treatment of preterm labor); Rattus norvegicus [Buhimschi 2004]
- medicine (the combined pharmacotherapy with impaza and PDE5 inhibitors helps to prevent and/or considerably reduces the risk of posttraumatic erectile dysfunction in men with traumas and strictures of the urethra); Homo sapiens [Ibishev 2009]
- medicine (the enzyme is suggested to be a potential target for the treatment of malaria); Plasmodium falciparum [Yuasa 2005]
- medicine (treatment of mice with vardenafil (5 mg/kg daily for 4 weeks) decreases high density lipoprotein serum levels and the number of antral follicles as well as induces lesser lipid content in luteal cells); Mus musculus [Donato 2009]
- medicine (use of PDE5 inhibitors in the trteatment of erectile dysfunction and pulmonary hypertension); Homo sapiens [Weeks 2005]
- molecular biology (convenient and sensitive radioenzymatic assay for characterization and determining the contribution if the various PDE families in cell and tissue, PDE5); Rattus norvegicus [Keravis 2005]
- molecular biology (convenient and sensitive radioenzymatic assay for characterization and determining the contribution if the various PDE families in cell and tissue, PDE6); Rattus norvegicus [Keravis 2005]
- molecular biology (convenient and sensitive radioenzymatic assay for characterization and determining the contribution if the various PDE families in cell and tissue, PDE9); Rattus norvegicus [Keravis 2005]

Names used:
- 3',5'-cyclic guanosine monophosphate-specific phosphodiesterase; Sus scrofa [Sasseville 2008]
- 3',5'-cyclic nucleotide phosphodiesterase 5; Mus musculus [Heikaus 2008]
- cd-PDE5 (catalytic domain of PDE5); Rattus norvegicus [Dadvar 2009]
- cG-PDE; Drosophila melanogaster, Drosophila sp. (in: flies) [Day 2005, Day 2006]
- cGMP 3',5'-cyclic phosphodiesterase subunit delta; Homo sapiens [Kuechler 2018]
- cGMP binding phosphodiesterase; Mus musculus [Wang 2008]
- cGMP phosphodiesterase; Lithobates pipiens, Rattus norvegicus, Dictyostelium discoideum, Mus musculus, Bos taurus [Yamazaki 2002, Ni 2001, Meima 2002, Pifarre 2010, Tsang 2011, Tosi 2011, Chu 2010]
- cGMP phosphodiesterase 5; Rattus norvegicus [Li 2009]
- cGMP phosphodiesterase 6; Mus musculus, Homo sapiens [Davis 2008, Song 2008]
- cGMP phosphodiesterase 6alpha' subunit; Danio rerio [Nishiwaki 2008]
- cGMP phosphodiesterase6; Bos taurus [Yamazaki 2010a, Yamazaki 2010b]
- cGMP-binding cGMP specific phosphodiesterase; Homo sapiens [Liu 2002]
- cGMP-binding cGMP-specific PDE; Bos taurus [Francis 2000]
- cGMP-binding cGMP-specific phosphodiesterase; Homo sapiens, Mus musculus [Lin 2000, Giordano 2001, Sopory 2004, Sopory 2003]
- cGMP-PDE; Drosophila melanogaster, Homo sapiens, Rattus norvegicus, Plasmodium falciparum, Mus musculus [Day 2008, Maschi 2008, Pifarre 2010, Taylor 2008, Guo 2015]
- cGMP-phosphodiesterase; Homo sapiens, Mus musculus, Rattus norvegicus [Maschi 2008, Guo 2015]
- cGMP-phosphodiesterase-5; Homo sapiens [Dell'Agli 2006]
- cGMP-selective phosphodiesterase; Dictyostelium discoideum [Kuwayama 2001]
- cGMP-specific cGMP-binding phosphodiesterase; Rattus norvegicus [Okada 2002]
- cGMP-specific PDE; Drosophila melanogaster, Homo sapiens [Day 2005, Waldkirch 2005]
- cGMP-specific PDE5; Homo sapiens [Sung 2003]
- cGMP-specific PDE5A1; Homo sapiens [Huai 2004]
- cGMP-specific phosphodiesterase; Plasmodium falciparum, Gallus gallus, Drosophila melanogaster, Homo sapiens [Yuasa 2005, Giordano 2004, Day 2008, Almeida 2008, Rybalkina 2010]
- cGMP-specific phosphodiesterase 5; Rattus norvegicus [Iseri 2009, Li 2009]
- cGMP-specific phosphodiesterase type 9; Rattus norvegicus, Mus musculus [van Staveren 2002]
- cGMP-specific phosphodiesterase-5; Homo sapiens, Rattus norvegicus [Dell'Agli 2005, Dadvar 2009]
- cGMP-stimulated phosphodiesterase; Dictyostelium [Bosgraaf 2002]
- cyclic GMP hydrolyzing phosphodiesterase 5; Rattus norvegicus [Domek-Lopacinska 2008]
- cyclic GMP-phosphodiesterase; Rattus norvegicus [Hosogai 2001]
- cyclic guanosine monophosphate phosphodiesterase; Strongylocentrotus purpuratus [Utarabhand 1993]
- cyclic guanosine monophosphate-specific phosphodiesterase 5; Rattus norvegicus [Iseri 2009]
- cyclic-GMP phosphodiesterase; Rattus norvegicus [Chen 2008]
- DdPDE3; Dictyostelium discoideum [Kuwayama 2001]
- DmPDE6; Drosophila sp. (in: flies) [Day 2006]
- Drosophila PDE6-like enzyme; Drosophila sp. (in: flies) [Day 2006]
- GbpA; Dictyostelium [Bosgraaf 2002]
- gigh-affinity cGMP-specific 3',5'-cyclic phosphodiesterase 9A; Mus musculus [Wunder 2005]
- GMP-PDE; Sus scrofa [Sasseville 2008]
- guanosine 3',5'-cyclicmonophosphate-specific PDE; Mus musculus, Rattus norvegicus [Guo 2015]
- PDB5; Cavia porcellus [Ko 2004]
- PDE; Rattus norvegicus, Plasmodium falciparum [Chen 2008, Taylor 2008]
- PDE-5; Rattus norvegicus, Homo sapiens, Mus musculus [Buhimschi 2004, Tsertsvadze 2009, Laties 2009, Cheon 2009, Das 2008, Zou 2008, Clark 2009]
- PDE-6; Homo sapiens [Zou 2008]
- PDE4; Homo sapiens [O'Grady 2002]
- PDE5; Rattus norvegicus, Homo sapiens, Bos taurus, Mus musculus, Oryctolagus cuniculus, Canis lupus familiaris [Tanaka 2002, Lin 2000, Sudo 2000, Francis 2000, Okada 2002, Giordano 2001, Liu 2002, Sopory 2004, Sopory 2003, Ni 2001, Wang 2001, Burnett 2005, Dolci 2006, Kotera 2004, Scipioni 2005, Bischoff 2004, Belmonte 2005, Keravis 2005, Mancina 2005, Blount 2004, Bender 2004, Oelke 2006, Waldkirch 2005, Domek-Lopacinska 2008, Eros 2008]
- PDE5; further papers [Wang 2008, Heikaus 2008, Reingruber 2008, Chen 2009, Tollefson 2010, Taylor 2009, Cortes-Gonzalez 2009, Matsumoto 2009, Tamimi 2010, Kim 2009, Murthy 2008b, Radovits 2009, Ibishev 2009, Schaefer 2009, Dadvar 2009, Toque 2009, Sun 2010, Gotshall 2009, Kato 2009, Barren 2009, Liu 2008, Korkmaz 2009, Sejima 2009, Koehler 2009, Gur 2008]
- PDE5; further papers [Speranza 2009, Iseri 2009, Botha 2009, Okuyucu 2009, Hughes 2010, Pifarre 2010, Donato 2009, Rybalkina 2010, Li 2009, Al-Shaiji 2009, Crosby 2009, Wang 2009, Giachini 2011, Kay?k 2017]
- PDE5 (cGMP-specific enzyme); Cavia porcellus [Chan 2008]
- PDE5 (isoform); Bos taurus [Goncalves 2009]
- PDE5 (key enzyme involved in the regulation of the smooth muscle relaxation associated to cGMP); Homo sapiens [Santos-Silva 2008]
- PDE5 (splice variants PDE5A1, PDE5A2 and PDE5A3); Gallus gallus [Giordano 2004]
- PDE5/6; Drosophila melanogaster [Day 2008]
- PDE5/PDE6cd (chimaeric PDE5/6 catalytic domain); Bos taurus [Barren 2009]
- PDE5A; Canis lupus familiaris, Sus scrofa, Homo sapiens [Senzaki 2001, Sasseville 2008, Lakics 2010]
- PDE5A (isoform); Homo sapiens, Mus musculus [Santos-Silva 2008, Heikaus 2008]
- PDE5A1; Homo sapiens [Sung 2003, Weeks 2005, Dell'Agli 2005, Huai 2004, Dell'Agli 2006]

References:
[Utarabhand 1993] Utarabhand, P. Partial purification of cyclic guanosine monophosphate phosphodiesterase from sea urchin (Strongylocentrotus purpuratus) sperm (1993), Comp. Biochem. Physiol. B, 104, 577-581.
[Tanaka 2002] Tanaka, S.; Shimooka, S.; Shimomura, H. Changes in phosphodiesterase activity in the developing rat submandibular gland (2002), Arch. Oral Biol., 47, 567-576.
[Lin 2000] Lin, C.S.; Lau, A.; Tu, R.; Lue, T.F. Expression of three isoforms of cGMP-binding cGMP-specific phosphodiesterase (PDE5) in human penile cavernosum (2000), Biochem. Biophys. Res. Commun., 268, 628-635.
[Kuwayama 2001] Kuwayama, H.; Snippe, H.; Derks, M.; Roelofs, J.; Van Haastert, P.J. Identification and characterization of DdPDE3, a cGMP-selective phosphodiesterase from Dictyostelium (2001), Biochem. J., 353, 635-644.
[Sudo 2000] Sudo, T.; Tachibana, K.; Toga, K.; Tochizawa, S.; Inoue, Y.; Kimura, Y.; Hidaka, H. Potent effects of novel anti-platelet aggregatory cilostamide analogues on recombinant cyclic nucleotide phosphodiesterase isozyme activity (2000), Biochem. Pharmacol., 59, 347-356.
[Francis 2000] Francis, S.H.; Turko, I.V.; Grimes, K.A.; Corbin, J.D. Histidine-607 and histidine-643 provide important interactions for metal support of catalysis in phosphodiesterase-5 (2000), Biochemistry, 39, 9591-9596.
[Okada 2002] Okada, D.; Asakawa, S. Allosteric activation of cGMP-specific, cGMP-binding phosphodiesterase (PDE5) by cGMP (2002), Biochemistry, 41, 9672-9679.
[Giordano 2001] Giordano, D.; De Stefano, M.E.; Citro, G.; Modica, A.; Giorgi, M. Expression of cGMP-binding cGMP-specific phosphodiesterase (PDE5) in mouse tissues and cell lines using an antibody against the enzyme amino-terminal domain (2001), Biochim. Biophys. Acta, 1539, 16-27.
[Hosogai 2001] Hosogai, N.; Seki, J.; Goto, T. Reciprocal regulation of cyclic GMP content by cyclic GMP-phosphodiesterase and guanylate cyclase in SHR with CsA-induced nephrotoxicity (2001), Br. J. Pharmacol., 134, 995-1002.
[Liu 2002] Liu, L.; Underwood, T.; Li, H.; Pamukcu, R.; Thompson, W.J. Specific cGMP binding by the cGMP binding domains of cGMP-binding cGMP specific phosphodiesterase (2002), Cell. Signal., 14, 45-51.
[Sopory 2004] Sopory, S.; Kaur, T.; Visweswariah, S.S. The cGMP-binding, cGMP-specific phosphodiesterase (PDE5): intestinal cell expression, regulation and role in fluid secretion (2004), Cell. Signal., 16, 681-692.
[Senzaki 2001] Senzaki, H.; Smith, C.J.; Juang, G.J.; Isoda, T.; Mayer, S.P.; Ohler, A.; Paolocci, N.; Tomaselli, G.F.; Hare, J.M.; Kass, D.A. Cardiac phosphodiesterase 5 (cGMP-specific) modulates beta-adrenergic signaling in vivo and is down-regulated in heart failure (2001), FASEB J., 15, 1718-1726.
[Sopory 2003] Sopory, S.; Balaji, S.; Srinivasan, N.; Visweswariah, S.S. Modeling and mutational analysis of the GAF domain of the cGMP-binding, cGMP-specific phosphodiesterase, PDE5 (2003), FEBS Lett., 539, 161-166.
[Yamazaki 2002] Yamazaki, M.; Li, N.; Bondarenko, V.A.; Yamazaki, R.K.; Baehr, W.; Yamazaki, A. Binding of cGMP to GAF domains in amphibian rod photoreceptor cGMP phosphodiesterase (PDE). Identification of GAF domains in PDE alphabeta subunits and distinct domains in the PDE gamma subunit involved in stimulation of cGMP binding to GAF domains (2002), J. Biol. Chem., 277, 40675-40686.
[O'Grady 2002] O'Grady, S.M.; Jiang, X.; Maniak, P.J.; Birmachu, W.; Scribner, L.R.; Bulbulian, B.; Gullikson, G.W. Cyclic AMP-dependent Cl secretion is regulated by multiple phosphodiesterase subtypes in human colonic epithelial cells (2002), J. Membr. Biol., 185, 137-144.
[van Staveren 2002] van Staveren, W.C.; Glick, J.; Markerink-van Ittersum, M.; Shimizu, M.; Beavo, J.A.; Steinbusch, H.W.; de Vente, J. Cloning and localization of the cGMP-specific phosphodiesterase type 9 in the rat brain (2002), J. Neurocytol., 31, 729-741.
[Ni 2001] Ni, X.P.; Safai, M.; Gardner, D.G.; Humphreys, M.H. Increased cGMP phosphodiesterase activity mediates renal resistance to ANP in rats with bile duct ligation (2001), Kidney Int., 59, 1264-1273.
[Wang 2001] Wang, P.; Wu, P.; Myers, J.G.; Stamford, A.; Egan, R.W.; Billah, M.M. Characterization of human, dog and rabbit corpus cavernosum type 5 phosphodiesterases (2001), Life Sci., 68, 1977-1987.
[Meima 2002] Meima, M.E.; Biondi, R.M.; Schaap, P. Identification of a novel type of cGMP phosphodiesterase that is defective in the chemotactic stmF mutants (2002), Mol. Biol. Cell, 13, 3870-3877.
[Bosgraaf 2002] Bosgraaf, L.; Russcher, H.; Snippe, H.; Bader, S.; Wind, J.; Van Haastert, P.J.M. Identification and characterization of two unusual cGMP-stimulated phosphodiesterases in Dictyostelium (2002), Mol. Biol. Cell, 13, 3878-3889.
[Sung 2003] Sung, B.J.; Hwang, K.Y.; Jeon, Y.H.; Lee, J.I.; Heo, Y.S.; Kim, J.H.; Moon, J.; Yoon, J.M.; Hyun, Y.L.; Kim, E.; Eum, S.J.; Park, S.Y.; Lee, J.O.; Lee, T.G.; Ro, S.; Cho, J.M. Structure of the catalytic domain of human phosphodiesterase 5 with bound drug molecules (2003), Nature, 425, 98-102.
[Burnett 2005] Burnett, A.L. Phosphodiesterase 5 mechanisms and therapeutic applications (2005), Am. J. Cardiol., 96, 29M-31M.
[Buhimschi 2004] Buhimschi, C.S.; Garfield, R.E.; Weiner, C.P.; Buhimschi, I.A. The presence and function of phosphodiesterase type 5 in the rat myometrium (2004), Am. J. Obstet. Gynecol., 190, 268-274.
[Dolci 2006] Dolci, S.; Belmonte, A.; Santone, R.; Giorgi, M.; Pellegrini, M.; Carosa, E.; Piccione, E.; Lenzi, A.; Jannini, E.A. Subcellular localization and regulation of type-1C and type-5 phosphodiesterases (2006), Biochem. Biophys. Res. Commun., 341, 837-846.
[Day 2005] Day, J.P.; Dow, J.A.T.; Houslay, M.D.; Davies, S.A. Cyclic nucleotide phosphodiesterases in Drosophila melanogaster (2005), Biochem. J., 388, 333-342.
[Yuasa 2005] Yuasa, K.; Mi-Ichi, F.; Kobayashi, T.; Yamanouchi, M.; Kotera, J.; Kita, K.; Omori, K. PfPDE1, a novel cGMP-specific phosphodiesterase from the human malaria parasite Plasmodium falciparum (2005), Biochem. J., 392, 221-229.
[Day 2006] Day, J.P.; Houslay, M.D.; Davies, S.A. A novel role for a Drosophila homologue of cGMP-specific phosphodiesterase in the active transport of cGMP (2006), Biochem. J., 393, 481-488.
[Ko 2004] Ko, W.C.; Shih, C.M.; Lai, Y.H.; Chen, J.H.; Huang, H.L. Inhibitory effects of flavonoids on phosphodiesterase isozymes from guinea pig and their structure-activity relationships (2004), Biochem. Pharmacol., 68, 2087-2094.
[Kotera 2004] Kotera, J.; Francis, S.H.; Grimes, K.A.; Rouse, A.; Blount, M.A.; Corbin, J.D. Allosteric sites of phosphodiesterase-5 sequester cyclic GMP (2004), Front. Biosci., 9, 378-386.
[Scipioni 2005] Scipioni, A.; Stefanini, S.; Santone, R.; Giorgi, M. Immunohistochemical localisation of PDE5 in Leydig and myoid cells of prepuberal and adult rat testis (2005), Histochem. Cell Biol., 124, 401-407.
[Bischoff 2004] Bischoff, E. Potency, selectivity, and consequences of nonselectivity of PDE inhibition (2004), Int. J. Impot. Res., 16, S11-S14.
[Weeks 2005] Weeks, J.L.; Zoraghi, R.; Beasley, A.; Sekhar, K.R.; Francis, S.H.; Corbin, J.D. High biochemical selectivity of tadalafil, sildenafil and vardenafil for human phosphodiesterase 5A1 (PDE5) over PDE11A4 suggests the absence of PDE11A4 cross-reaction in patients (2005), Int. J. Impot. Res., 17, 5-9.
[Dell'Agli 2005] Dell'Agli, M.; Galli, G.V.; Vrhovsek, U.; Mattivi, F.; Bosisio, E. In vitro inhibition of human cGMP-specific phosphodiesterase-5 by polyphenols from red grapes (2005), J. Agric. Food Chem., 53, 1960-1965.
[Huai 2004] Huai, Q.; Liu, Y.; Francis, S.H.; Corbin, J.D.; Ke, H. Crystal structures of phosphodiesterases 4 and 5 in complex with inhibitor 3-isobutyl-1-methylxanthine suggest a conformation determinant of inhibitor selectivity (2004), J. Biol. Chem., 279, 13095-13101.
[Giordano 2004] Giordano, D.; Giorgi, M.; Tata, A.M.; Modica, A.; Augusti-Tocco, G. Expression of PDE5 splice variants during ontogenesis of chick dorsal root ganglia (2004), J. Neurosci. Res., 78, 815-823.
[Belmonte 2005] Belmonte, A.; Ticconi, C.; Dolci, S.; Giorgi, M.; Zicari, A.; Lenzi, A.; Jannini, E.A.; Piccione, E. Regulation of phosphodiesterase 5 expression and activity in human pregnant and non-pregnant myometrial cells by human chorionic gonadotropin (2005), J. Soc. Gynecol. Investig., 12, 570-577.
[Keravis 2005] Keravis, T.; Thaseldar-Roumie, R.; Lugnier, C. Assessment of phosphodiesterase isozyme contribution in cell and tissue extracts (2005), Methods Mol. Biol., 307, 63-74.
[Mancina 2005] Mancina, R.; Filippi, S.; Marini, M.; Morelli, A.; Vignozzi, L.; Salonia, A.; Montorsi, F.; Mondaini, N.; Vannelli, G.B.; Donati, S.; Lotti, F.; Forti, G.; Maggi, M. Expression and functional activity of phosphodiesterase type 5 in human and rabbit vas deferens (2005), Mol. Hum. Reprod., 11, 107-115.
[Blount 2004] Blount, M.A.; Beasley, A.; Zoraghi, R.; Sekhar, K.R.; Bessay, E.P.; Francis, S.H.; Corbin, J.D. Binding of tritiated sildenafil, tadalafil, or vardenafil to the phosphodiesterase-5 catalytic site displays potency, specificity, heterogeneity, and cGMP stimulation (2004), Mol. Pharmacol., 66, 144-152.
[Wunder 2005] Wunder, F.; Tersteegen, A.; Rebmann, A.; Erb, C.; Fahrig, T.; Hendrix, M. Characterization of the first potent and selective PDE9 inhibitor using a cGMP reporter cell line (2005), Mol. Pharmacol., 68, 1775-1781.
[Bender 2004] Bender, A.T.; Beavo, J.A. Specific localized expression of cGMP PDEs in Purkinje neurons and macrophages (2004), Neurochem. Int., 45, 853-857.
[Dell'Agli 2006] Dell'Agli, M.; Galli, G.V.; Bosisio, E. Inhibition of cGMP-phosphodiesterase-5 by biflavones of Ginkgo biloba (2006), Planta Med., 72, 468-470.
[Oelke 2006] Oelke, M.; Hedlund, P.; Albrecht, K.; Ellinghaus, P.; Stief, C.G.; Jonas, U.; Andersson, K.E.; Uckert, S. Expression of cAMP and cGMP-phosphodiesterase isoenzymes 3, 4, and 5 in the human clitoris: immunohistochemical and molecular biology study (2006), Urology, 67, 1111-1116.
[Waldkirch 2005] Waldkirch, E.; Uckert, S.; Yildirim, H.; Sohn, M.; Jonas, U.; Stief, C.G.; Andersson, K.E.; Hedlund, P. Cyclic AMP-specific and cyclic GMP-specific phosphodiesterase isoenzymes in human cavernous arteries--immunohistochemical distribution and functional significance (2005), World J. Urol., 23, 405-410.
[Knight 2007] Knight, S.; Snellen, H.; Humphreys, M.; Baylis, C. Increased renal phosphodiesterase-5 activity mediates the blunted natriuretic response to ANP in the pregnant rat (2007), Am. J. Physiol. Renal Physiol., 292, F655-F659.
[Day 2008] Day, J.P.; Cleghon, V.; Houslay, M.D.; Davies, S.A. Regulation of a Drosophila melanogaster cGMP-specific phosphodiesterase by prenylation and interaction with a prenyl-binding protein (2008), Biochem. J., 414, 363-374.
[Almeida 2008] Almeida, C.B.; Traina, F.; Lanaro, C.; Canalli, A.A.; Saad, S.T.; Costa, F.F.; Conran, N. High expression of the cGMP-specific phosphodiesterase, PDE9A, in sickle cell disease (SCD) and the effects of its inhibition in erythroid cells and SCD neutrophils (2008), Br. J. Haematol., 142, 836-844.
[Domek-Lopacinska 2008] Domek-Lopacinska, K.; Strosznajder, J.B. The effect of selective inhibition of cyclic GMP hydrolyzing phosphodiesterases 2 and 5 on learning and memory processes and nitric oxide synthase activity in brain during aging (2008), Brain Res., 1216, 68-77.
[Eros 2008] Eros, D.; Szantai-Kis, C.; Kiss, R.; Keri, G.; Hegymegi-Barakonyi, B.; Koevesdi, I.; Orfi, L. Structure-activity relationships of PDE5 inhibitors (2008), Curr. Med. Chem., 15, 1570-1585.
[Sasseville 2008] Sasseville, M.; Cote, N.; Gagnon, M.C.; Richard, F.J. Up-regulation of 3',5'-cyclic guanosine monophosphate-specific phosphodiesterase in the porcine cumulus-oocyte complex affects steroidogenesis during in vitro maturation (2008), Endocrinology, 149, 5568-5576.
[Santos-Silva 2008] Santos-Silva, A.J.; Cairrao, E.; Morgado, M.; Alvarez, E.; Verde, I. PDE4 and PDE5 regulate cyclic nucleotides relaxing effects in human umbilical arteries (2008), Eur. J. Pharmacol., 582, 102-109.
[Wang 2008] Wang, S.; Ning, G.; Chen, X.; Yang, J.; Ouyang, H.; Zhang, H.; Tai, P.; Mu, X.; Zhou, B.; Zhang, M.; Xia, G. PDE5 modulates oocyte spontaneous maturation via cGMP-cAMP but not cGMP-PKG signaling (2008), Front. Biosci., 13, 7087-7095.
[Chan 2008] Chan, A.L.; Huang, H.L.; Chien, H.C.; Chen, C.M.; Lin, C.N.; Ko, W.C. Inhibitory effects of quercetin derivatives on phosphodiesterase isozymes and high-affinity [3H]-rolipram binding in guinea pig tissues (2008), Invest. New Drugs, 26, 417-424.
[Davis 2008] Davis, R.J.; Tosi, J.; Janisch, K.M.; Kasanuki, J.M.; Wang, N.K.; Kong, J.; Tsui, I.; Cilluffo, M.; Woodruff, M.L.; Fain, G.L.; Lin, C.S.; Tsang, S.H. Functional rescue of degenerating photoreceptors in mice homozygous for a hypomorphic cGMP phosphodiesterase 6 b allele (Pde6bH620Q) (2008), Invest. Ophthalmol. Vis. Sci., 49, 5067-5076.
[Maschi 2008] Maschi, O.; Cero, E.D.; Galli, G.V.; Caruso, D.; Bosisio, E.; DellAgli, M. Inhibition of human cAMP-phosphodiesterase as a mechanism of the spasmolytic effect of Matricaria recutita L (2008), J. Agric. Food Chem., 56, 5015-5020.
[Heikaus 2008] Heikaus, C.C.; Stout, J.R.; Sekharan, M.R.; Eakin, C.M.; Rajagopal, P.; Brzovic, P.S.; Beavo, J.A.; Klevit, R.E. Solution structure of the cGMP binding GAF domain from phosphodiesterase 5: insights into nucleotide specificity, dimerization, and cGMP-dependent conformational change (2008), J. Biol. Chem., 283, 22749-22759.
[Reingruber 2008] Reingruber, J.; Holcman, D. Estimating the rate constant of cyclic GMP hydrolysis by activated phosphodiesterase in photoreceptors (2008), J. Chem. Phys., 129, 145102.
[Nishiwaki 2008] Nishiwaki, Y.; Komori, A.; Sagara, H.; Suzuki, E.; Manabe, T.; Hosoya, T.; Nojima, Y.; Wada, H.; Tanaka, H.; Okamoto, H.; Masai, I. Mutation of cGMP phosphodiesterase 6alpha-subunit gene causes progressive degeneration of cone photoreceptors in zebrafish (2008), Mech. Dev., 125, 932-946.
[Chen 2008] Chen, J.; Yoshida, T.; Bitensky, M.W. Light-induced translocation of cyclic-GMP phosphodiesterase on rod disc membranes in rat retina (2008), Mol. Vis., 14, 2509-2517.
[Song 2008] Song, J.; Guo, L.W.; Muradov, H.; Artemyev, N.O.; Ruoho, A.E.; Markley, J.L. Intrinsically disordered gamma-subunit of cGMP phosphodiesterase encodes functionally relevant transient secondary and tertiary structure (2008), Proc. Natl. Acad. Sci. USA, 105, 1505-1510.
[Goncalves 2009] Goncalves, R.L.; Lugnier, C.; Keravis, T.; Lopes, M.J.; Fantini, F.A.; Schmitt, M.; Cortes, S.F.; Lemos, V.S. The flavonoid dioclein is a selective inhibitor of cyclic nucleotide phosphodiesterase type 1 (PDE1) and a cGMP-dependent protein kinase (PKG) vasorelaxant in human vascular tissue (2009), Eur. J. Pharmacol., 620, 78-83.
[Chen 2009] Chen, C.Y.; Chang, Y.H.; Bau, D.T.; Huang, H.J.; Tsai, F.J.; Tsai, C.H.; Chen, C.Y. Discovery of potent inhibitors for phosphodiesterase 5 by virtual screening and pharmacophore analysis (2009), Acta Pharmacol. Sin., 30, 1186-1194.
[Tsertsvadze 2009] Tsertsvadze, A.; Fink, H.A.; Yazdi, F.; MacDonald, R.; Bella, A.J.; Ansari, M.T.; Garritty, C.; Soares-Weiser, K.; Daniel, R.; Sampson, M.; Fox, S.; Moher, D.; Wilt, T.J. Oral phosphodiesterase-5 inhibitors and hormonal treatments for erectile dysfunction: a systematic review and meta-analysis (2009), Ann. Intern. Med., 151, 650-661.
[Tollefson 2010] Tollefson, M.B.; Acker, B.A.; Jacobsen, E.J.; Hughes, R.O.; Walker, J.K.; Fox, D.N.; Palmer, M.J.; Freeman, S.K.; Yu, Y.; Bond, B.R. 1-(2-(2,2,2-Trifluoroethoxy)ethyl)-1H-pyrazolo[4,3-d]pyrimidines as potent phosphodiesterase 5 (PDE5) inhibitors (2010), Bioorg. Med. Chem. Lett., 20, 3125-3128.
[Taylor 2009] Taylor, J.; Baldo, O.B.; Storey, A.; Cartledge, J.; Eardley, I. Differences in side-effect duration and related bother levels between phosphodiesterase type 5 inhibitors (2009), BJU Int., 103, 1392-1395.
[Cortes-Gonzalez 2009] Cortes-Gonzalez, J.R.; Glina, S. Have phosphodiesterase-5 inhibitors changed the indications for penile implants? (2009), BJU Int., 103, 1518-1521.
[Matsumoto 2009] Matsumoto, S.; Hanai, T.; Uemura, H.; Levin, R.M. Effects of chronic treatment with vardenafil, a phosphodiesterase 5 inhibitor, on female rat bladder in a partial bladder outlet obstruction model (2009), BJU Int., 103, 987-990.
[Tamimi 2010] Tamimi, N.A.; Mincik, I.; Haughie, S.; Lamb, J.; Crossland, A.; Ellis, P. A placebo-controlled study investigating the efficacy and safety of the phosphodiesterase type 5 inhibitor UK-369,003 for the treatment of men with lower urinary tract symptoms associated with clinical benign prostatic hyperplasia (2010), BJU Int., 106, 674-680.
[Kim 2009] Kim, T.E.; Kim, B.H.; Kim, J.R.; Lim, K.S.; Hong, J.H.; Kim, K.P.; Kim, H.S.; Shin, S.G.; Jang, I.J.; Yu, K.S. Effect of food on the pharmacokinetics of the oral phosphodiesterase 5 inhibitor udenafil for the treatment of erectile dysfunction (2009), Br. J. Clin. Pharmacol., 68, 43-46.
[Murthy 2008b] Murthy, K.S. Contractile agonists attenuate cGMP levels by stimulating phosphorylation of cGMP-specific PDE5; an effect mediated by RhoA/PKC-dependent inhibition of protein phosphatase 1 (2008), Br. J. Pharmacol., 153, 1214-1224.
[Radovits 2009] Radovits, T.; Boemicke, T.; Koekeny, G.; Arif, R.; Loganathan, S.; Kecsan, K.; Korkmaz, S.; Barnucz, E.; Sandner, P.; Karck, M.; Szabo, G. The phosphodiesterase-5 inhibitor vardenafil improves cardiovascular dysfunction in experimental diabetes mellitus (2009), Br. J. Pharmacol., 156, 909-919.
[Ibishev 2009] Ibishev, K.h.S. Efficiency of combined therapy with impaza and type 5 phosphodiesterase inhibitors in prophylactics of posttraumatic erectile dysfunction (2009), Bull. Exp. Biol. Med., 148, 322-324.
[Schaefer 2009] Schaefer, S.; Ellinghaus, P.; Janssen, W.; Kramer, F.; Lustig, K.; Milting, H.; Kast, R.; Klein, M. Chronic inhibition of phosphodiesterase 5 does not prevent pressure-overload-induced right-ventricular remodelling (2009), Cardiovasc. Res., 82, 30-39.
[Dadvar 2009] Dadvar, P.; Kovanich, D.; Folkers, G.E.; Rumpel, K.; Raijmakers, R.; Heck, A.J. Phosphatidylethanolamine-binding proteins, including RKIP, exhibit affinity for phosphodiesterase-5 inhibitors (2009), ChemBioChem, 10, 2654-2662.
[Toque 2009] Toque, H.A.; Priviero, F.B.; Zemse, S.M.; Antunes, E.; Teixeira, C.E.; Webb, R.C. Effect of the phosphodiesterase 5 inhibitors sildenafil, tadalafil and vardenafil on rat anococcygeus muscle: functional and biochemical aspects (2009), Clin. Exp. Pharmacol. Physiol., 36, 358-366.
[Sun 2010] Sun, X.Z.; Li, Z.F.; Liu, Y.; Fang, P.; Li, M.X. Inhibition of cGMP phosphodiesterase 5 suppresses matrix metalloproteinase-2 production in pulmonary artery smooth muscles cells (2010), Clin. Exp. Pharmacol. Physiol., 37, 362-367.
[Gotshall 2009] Gotshall, R.W.; Hamilton, K.L.; Foreman, B.; van Patot, M.C.; Irwin, D.C. Glutaraldehyde-polymerized bovine hemoglobin and phosphodiesterase-5 inhibition (2009), Crit. Care Med., 37, 1988-1993.
[Kato 2009] Kato, N.; Mashita, Y.; Kato, S.; Mitsufuji, S.; Yoshikawa, T.; Takeuchi, K. Sildenafil, an inhibitor of phosphodiesterase subtype 5, prevents indomethacin-induced small-intestinal ulceration in rats via a NO/cGMP-dependent mechanism (2009), Digest. Dis. Sci., 54, 2346-2356.
[Laties 2009] Laties, A.M. Vision disorders and phosphodiesterase type 5 inhibitors: a review of the evidence to date (2009), Drug Saf., 32, 1-18.
[Barren 2009] Barren, B.; Gakhar, L.; Muradov, H.; Boyd, K.K.; Ramaswamy, S.; Artemyev, N.O. Structural basis of phosphodiesterase 6 inhibition by the C-terminal region of the gamma-subunit (2009), EMBO J., 28, 3613-3622.
[Liu 2008] Liu, C.Q.; Leung, F.P.; Lee, V.W.; Lau, C.W.; Yao, X.; Lu, L.; Huang, Y. Prevention of nitroglycerin tolerance in vitro by T0156, a selective phosphodiesterase type 5 inhibitor (2008), Eur. J. Pharmacol., 590, 250-254.
[Korkmaz 2009] Korkmaz, S.; Radovits, T.; Barnucz, E.; Neugebauer, P.; Arif, R.; Hirschberg, K.; Loganathan, S.; Seidel, B.; Karck, M.; Szabo, G. Dose-dependent effects of a selective phosphodiesterase-5-inhibitor on endothelial dysfunction induced by peroxynitrite in rat aorta (2009), Eur. J. Pharmacol., 615, 155-162.
[Sejima 2009] Sejima, H.; Tominaga, K.; Egawa, T.; Ikeda, M.; Shibuya, K.; Kameyama, N.; Yamauchi, A.; Shuto, H.; Kataoka, Y. Gender differences in tail-skin flushing induced by nitrates and phosphodiesterase type 5 inhibitors in a climacteric mouse model (2009), Eur. J. Pharmacol., 624, 66-70.
[Koehler 2009] Koehler, T.S.; McVary, K.T. The relationship between erectile dysfunction and lower urinary tract symptoms and the role of phosphodiesterase type 5 inhibitors (2009), Eur. Urol., 55, 38-48.
[Gur 2008] Gur, S.; Sikka, S.C.; Hellstrom, W.J. Novel phosphodiesterase-5 (PDE5) inhibitors in the alleviation of erectile dysfunction due to diabetes and ageing-induced oxidative stress (2008), Expert Opin. Investig. Drugs, 17, 855-864.
[Cheon 2009] Cheon, Y.K.; Cho, Y.D.; Moon, J.H.; Im, H.H.; Jung, Y.; Lee, J.S.; Lee, M.S.; Shim, C.S. Effects of vardenafil, a phosphodiesterase type-5 inhibitor, on sphincter of Oddi motility in patients with suspected biliary sphincter of Oddi dysfunction (2009), Gastrointest. Endosc., 69, 1111-1116.
[Speranza 2009] Speranza, L.; Franceschelli, S.; Pesce, M.; Vinciguerra, I.; De Lutiis, M.A.; Grilli, A.; Felaco, M.; Patruno, A. Phosphodiesterase type-5 inhibitor and oxidative stress (2009), Int. J. Immunopathol. Pharmacol., 21, 879-889.
[Das 2008] Das, A.; Xi, L.; Kukreja, R.C. Protein kinase G-dependent cardioprotective mechanism of phosphodiesterase-5 inhibition involves phosphorylation of ERK and GSK3beta (2008), J. Biol. Chem., 283, 29572-29585.
[Iseri 2009] Iseri, S.O.; Ersoy, Y.; Ercan, F.; Yuksel, M.; Atukeren, P.; Gumustas, K.; Alican, I. The effect of sildenafil, a phosphodiesterase-5 inhibitor, on acetic acid-induced colonic inflammation in the rat (2009), J. Gastroenterol. Hepatol., 24, 1142-1148.
[Botha 2009] Botha, P.; Parry, G.; Dark, J.H.; Macgowan, G.A. Acute hemodynamic effects of intravenous sildenafil citrate in congestive heart failure: comparison of phosphodiesterase type-3 and -5 inhibition (2009), J. Heart Lung Transplant., 28, 676-682.
[Okuyucu 2009] Okuyucu, S.; Guven, O.E.; Akoglu, E.; Ucar, E.; Dagli, S. Effect of phosphodiesterase-5 inhibitor on hearing (2009), J. Laryngol. Otol., 123, 718-722.
[Hughes 2010] Hughes, R.O.; Rogier, D.J.; Jacobsen, E.J.; Walker, J.K.; Macinnes, A.; Bond, B.R.; Zhang, L.L.; Yu, Y.; Zheng, Y.; Rumsey, J.M.; Walgren, J.L.; Curtiss, S.W.; Fobian, Y.M.; Heasley, S.E.; Cubbage, J.W.; Moon, J.B.; Brown, D.L.; Acker, B.A.; Maddux, T.M.; Tollefson, M.B.; Mischke, B.V.; Owen, D.R.; Freskos, J.N.; Molyneaux, J.M.; Benson, A.G.; Blevis-Bal, R.M. Design, synthesis, and biological evaluation of 3-[4-(2-hydroxyethyl)piperazin-1-yl]-7-(6-methoxypyridin-3-yl)-1-(2-propoxyethyl)pyrido[3,4-b]pyrazin-2(1H)-one, a potent, orally active, brain penetrant inhibitor of phosphodiesterase 5 (PDE5) (2010), J. Med. Chem., 53, 2656-2660.
[Pifarre 2010] Pifarre, P.; Prado, J.; Giralt, M.; Molinero, A.; Hidalgo, J.; Garcia, A. Cyclic GMP phosphodiesterase inhibition alters the glial inflammatory response, reduces oxidative stress and cell death and increases angiogenesis following focal brain injury (2010), J. Neurochem., 112, 807-817.
[Zou 2008] Zou, P.; Hou, P.; Oh, S.S.; Ge, X.; Bloodworth, B.C.; Low, M.Y.; Koh, H.L. Identification of benzamidenafil, a new class of phosphodiesterase-5 inhibitor, as an adulterant in a dietary supplement (2008), J. Pharm. Biomed. Anal., 47, 255-259.
[Donato 2009] Donato, M.A.; Saraiva, K.L.; Soares e Silva, A.K.; Wanderley, M.I.; Peixoto, C.A. Follicle development and luteal cell morphology altered by phosphodiesterase-5 inhibitor (2009), Micron, 40, 845-850.
[Taylor 2008] Taylor, C.J.; McRobert, L.; Baker, D.A. Disruption of a Plasmodium falciparum cyclic nucleotide phosphodiesterase gene causes aberrant gametogenesis (2008), Mol. Microbiol., 69, 110-118.
[Rybalkina 2010] Rybalkina, I.G.; Tang, X.B.; Rybalkin, S.D. Multiple affinity states of cGMP-specific phosphodiesterase for sildenafil inhibition defined by cGMP-dependent and cGMP-independent mechanisms (2010), Mol. Pharmacol., 77, 670-677.
[Li 2009] Li, M.; Sun, X.; Li, Z.; Liu, Y. Inhibition of cGMP phosphodiesterase 5 suppresses serotonin signalling in pulmonary artery smooth muscles cells (2009), Pharmacol. Res., 59, 312-318.
[Clark 2009] Clark, A.S.; Meerts, S.H.; Guarraci, F.A. Zaprinast, a phosphodiesterase type-5 inhibitor, alters paced mating behavior in female rats (2009), Physiol. Behav., 96, 289-293.
[Al-Shaiji 2009] Al-Shaiji, T.F.; Brock, G.B. Peyronie’s disease: evolving surgical management and the role of phosphodiesterase 5 inhibitors (2009), ScientificWorldJournal, 9, 822-845.
[Crosby 2009] Crosby, R.; Yarber, W.L.; Sanders, S.A.; Graham, C.A. Is phosphodiesterase type 5 inhibitor use associated with condom breakage? (2009), Sex. Transm. Infect., 85, 404-405.
[Wang 2009] Wang, H.G.; Yan, X.Y.; Cai, Y.M.; Wang, H.G.; Chen, J.Y. The effect of phosphodiesterase isoenzyme 5 inhibitors on ureteropelvic junction obstruction in rabbits (2009), Urol. Int., 83, 316-322.
[Tsang 2011] Tsang, S.H.; Woodruff, M.L.; Lin, C.S.; Jacobson, B.D.; Naumann, M.C.; Hsu, C.W.; Davis, R.J.; Cilluffo, M.C.; Chen, J.; Fain, G.L. Effect of the ILE86TER mutation in the gamma subunit of cGMP phosphodiesterase (PDE6) on rod photoreceptor signaling (2011), Cell. Signal., 24, 181-188.
[Giachini 2011] Giachini, F.R.; Lima, V.V.; Carneiro, F.S.; Tostes, R.C.; Webb, R.C. Decreased cGMP level contributes to increased contraction in arteries from hypertensive rats: role of phosphodiesterase 1 (2011), Hypertension, 57, 655-663.
[Tosi 2011] Tosi, J.; Davis, R.J.; Wang, N.K.; Naumann, M.; Lin, C.S.; Tsang, S.H. shRNA knockdown of guanylate cyclase 2e or cyclic nucleotide gated channel alpha 1 increases photoreceptor survival in a cGMP phosphodiesterase mouse model of retinitis pigmentosa (2011), J. Cell. Mol. Med., 15, 1778-1787.
[Yamazaki 2010a] Yamazaki, A.; Bondarenko, V.A.; Matsuura, I.; Tatsumi, M.; Kurono, S.; Komori, N.; Matsumoto, H.; Hayashi, F.; Yamazaki, R.K.; Usukura, J. Mechanism for the regulation of mammalian cGMP phosphodiesterase6. 1: identification of its inhibitory subunit complexes and their roles (2010), Mol. Cell. Biochem., 339, 215-233.
[Yamazaki 2010b] Yamazaki, A.; Tatsumi, M.; Bondarenko, V.A.; Kurono, S.; Komori, N.; Matsumoto, H.; Matsuura, I.; Hayashi, F.; Yamazaki, R.K.; Usukura, J. Mechanism for the regulation of mammalian cGMP phosphodiesterase6. 2: isolation and characterization of the transducin-activated form (2010), Mol. Cell. Biochem., 339, 235-251.
[Lakics 2010] Lakics, V.; Karran, E.H.; Boess, F.G. Quantitative comparison of phosphodiesterase mRNA distribution in human brain and peripheral tissues (2010), Neuropharmacology, 59, 367-374.
[Chu 2010] Chu, U.B.; Song, J.; Mavlyutov, T.A.; Guo, L.W. In vitro interaction of tubulin with the photoreceptor cGMP phosphodiesterase gamma-subunit (2010), Neurosci. Lett., 482, 225-229.
[Kuechler 2018] Kuechler, P.; Zimmermann, G.; Winzker, M.; Janning, P.; Waldmann, H.; Ziegler, S. Identification of novel PDEdelta interacting proteins (2018), Bioorg. Med. Chem., 26, 1426-1434 .
[Guo 2015] Guo, L.; Luo, L.; Ju, R.; Chen, C.; Zhu, L.; Li, J.; Yu, X.; Ye, C.; Zhang, D. Carboxyamidotriazole A novel inhibitor of both cAMP-phosphodiesterases and cGMP-phosphodiesterases (2015), Eur. J. Pharmacol., 746, 14-21 .
[Kay?k 2017] Kay?k, G.; Tuezuen, N.?.; Durdagi, S. Investigation of PDE5/PDE6 and PDE5/PDE11 selective potent tadalafil-like PDE5 inhibitors using combination of molecular modeling approaches, molecular fingerprint-based virtual screening protocols and structure-based pharmacophore development (2017), J. Enzyme Inhib. Med. Chem., 32, 311-330 .